Clorgyline
Homo sapiens, Comparative Toxicogenomics Database, MeSH D003010

Clorgyline results in increased expression of mRNA:
- ABCA5, ACADSB, ACAP2, ADRB2, AKAP11, AKAP9, ANKRD12, APC, AR, ARAP2, ARID4A, ATG4C, ATRX, AZI2, B3GNT5, BAZ2B, BDP1, BOD1L1, BRWD1, CACNB2, CBLN2, CCDC112, CDH23, CENPC, CEP135, CEP290, CEP350, CEP70, CFH, CHD9, CHIC1, CHM, CLGN, CLIP1, CNTN3, COBLL1, CPD, CPNE9, DKKL1, DMXL1, DNAJC10, DST, DYNC2H1, DYNC2LI1, ECHDC1, ESCO1, FAS, FZD3, GABPA, GCC2, GK, GNPDA2, GOLGA4, GOLGB1, HBBP1, HBD, HINT3, IBTK, IFT80, KLHDC1, KLHL2, KLK3, KTN1, LARP1B, LIG4, LRAT, LTB, MAGEA3, MANEA, MAP9, MBNL2, MIA2, MIPOL1, MOB1B, MON2, MOSPD2, MPP7, MYO6, NDFIP2, NFE2L2, NIPBL, NPAT, NRIP1, NSRP1, NSUN3, NT5DC1, NUDCD1, ODF2L, PCM1, PCMTD1, PDIK1L, PHF14, PHF3, PHIP, PIK3C2A, POLK, PREX2, PRODH2, PTPN22, RAD50, RAD54B, RAPGEF4, RB1CC1, REV3L, RGPD5, RGS5, RICTOR, SAMD9, SCAF11, SELENOP, SEMA3C, SENP6, SENP7, SHOC2, SLC4A5, SLCO1B1, SLITRK6, SLK, SMCHD1, SNORD64, SOCS2, STAG2, STEAP2, STXBP4, TAS2R45, TBC1D15, TBC1D8B, TCEAL7, TEX9, THAP2, TMED5, TMEM106B, TMF1, TRIP11, TUT7, UBE2W, UBLCP1, UPF3B, VCPIP1, VPS13A, VPS13C, VPS37A, WDR17, ZBTB1, ZBTB10, ZFY, ZFYVE16, ZNF138, ZNF141, ZNF280C (PMID 19691856)
- ZNF280D, ZNF292, ZNF449, ZNF480, ZNF493, ZNF567, ZNF638, ZNF644, ZNF658B, ZNF721 (PMID 19691856)
- UTRN (PMID 22028826)

Clorgyline results in decreased activity of protein:
- CYP2B6 (PMID 25656918)
- MAOA (PMID 21923181)

Clorgyline results in decreased expression of mRNA:
- EZH2 (PMID 19691856)

Clorgyline results in increased activity of protein:
- NR1I2 (PMID 25455453)

Interactions in context:
- Clorgyline inhibits the reaction [Carbon Tetrachloride results in decreased expression of ATP6 protein] (PMID 35202708)
- Clorgyline promotes the reaction [sarpogrelate inhibits the reaction [Carbon Tetrachloride results in decreased expression of ATP6 protein]] (PMID 35202708)
- sarpogrelate promotes the reaction [Clorgyline inhibits the reaction [Carbon Tetrachloride results in decreased expression of ATP6 protein]] (PMID 35202708)
- Clorgyline inhibits the reaction [Carbon Tetrachloride results in increased expression of BAX protein] (PMID 35202708)
- Clorgyline promotes the reaction [sarpogrelate inhibits the reaction [Carbon Tetrachloride results in increased expression of BAX protein]] (PMID 35202708)
- sarpogrelate promotes the reaction [Clorgyline inhibits the reaction [Carbon Tetrachloride results in increased expression of BAX protein]] (PMID 35202708)
- Clorgyline inhibits the reaction [Carbon Tetrachloride results in decreased expression of BCL2 protein] (PMID 35202708)
- Clorgyline promotes the reaction [sarpogrelate inhibits the reaction [Carbon Tetrachloride results in decreased expression of BCL2 protein]] (PMID 35202708)
- sarpogrelate promotes the reaction [Clorgyline inhibits the reaction [Carbon Tetrachloride results in decreased expression of BCL2 protein]] (PMID 35202708)
- Clorgyline inhibits the reaction [Carbon Tetrachloride results in increased cleavage of CASP3 protein] (PMID 35202708)
- Clorgyline promotes the reaction [sarpogrelate inhibits the reaction [Carbon Tetrachloride results in increased cleavage of CASP3 protein]] (PMID 35202708)
- sarpogrelate promotes the reaction [Clorgyline inhibits the reaction [Carbon Tetrachloride results in increased cleavage of CASP3 protein]] (PMID 35202708)
- Clorgyline inhibits the reaction [Carbon Tetrachloride results in increased cleavage of CASP9 protein] (PMID 35202708)
- Clorgyline promotes the reaction [sarpogrelate inhibits the reaction [Carbon Tetrachloride results in increased cleavage of CASP9 protein]] (PMID 35202708)
- sarpogrelate promotes the reaction [Clorgyline inhibits the reaction [Carbon Tetrachloride results in increased cleavage of CASP9 protein]] (PMID 35202708)
- Clorgyline inhibits the reaction [CYP2B6 protein results in increased hydroxylation of Bupropion] (PMID 25656918)
- Clorgyline inhibits the reaction [Carbon Tetrachloride results in decreased expression of CYTB protein] (PMID 35202708)
- Clorgyline promotes the reaction [sarpogrelate inhibits the reaction [Carbon Tetrachloride results in decreased expression of CYTB protein]] (PMID 35202708)
- sarpogrelate promotes the reaction [Clorgyline inhibits the reaction [Carbon Tetrachloride results in decreased expression of CYTB protein]] (PMID 35202708)
- Clorgyline inhibits the reaction [Carbon Tetrachloride results in increased expression of DNM1L protein] (PMID 35202708)
- Clorgyline promotes the reaction [sarpogrelate inhibits the reaction [Carbon Tetrachloride results in increased expression of DNM1L protein]] (PMID 35202708)
- sarpogrelate promotes the reaction [Clorgyline inhibits the reaction [Carbon Tetrachloride results in increased expression of DNM1L protein]] (PMID 35202708)
- Clorgyline inhibits the reaction [Carbon Tetrachloride results in increased expression of FIS1 protein] (PMID 35202708)
- Clorgyline promotes the reaction [sarpogrelate inhibits the reaction [Carbon Tetrachloride results in increased expression of FIS1 protein]] (PMID 35202708)
- sarpogrelate promotes the reaction [Clorgyline inhibits the reaction [Carbon Tetrachloride results in increased expression of FIS1 protein]] (PMID 35202708)
- Clorgyline inhibits the reaction [Cisplatin results in increased secretion of IL1B protein] (PMID 34560070)
- Clorgyline inhibits the reaction [MAOA protein results in increased degradation of Serotonin] (PMID 30036687)
- Clorgyline inhibits the reaction [Carbon Tetrachloride results in decreased expression of MFN1 protein] (PMID 35202708)
- Clorgyline promotes the reaction [sarpogrelate inhibits the reaction [Carbon Tetrachloride results in decreased expression of MFN1 protein]] (PMID 35202708)
- sarpogrelate promotes the reaction [Clorgyline inhibits the reaction [Carbon Tetrachloride results in decreased expression of MFN1 protein]] (PMID 35202708)
- Clorgyline inhibits the reaction [Carbon Tetrachloride results in decreased expression of ND1 protein] (PMID 35202708)
- Clorgyline promotes the reaction [sarpogrelate inhibits the reaction [Carbon Tetrachloride results in decreased expression of ND1 protein]] (PMID 35202708)
- sarpogrelate promotes the reaction [Clorgyline inhibits the reaction [Carbon Tetrachloride results in decreased expression of ND1 protein]] (PMID 35202708)
- Clorgyline inhibits the reaction [Cisplatin results in increased secretion of TNF protein] (PMID 34560070)

Effects on cell and tissue processes:
- Clorgyline inhibits the reaction [Cisplatin results in increased apoptotic chromosome condensation], in Kidney Tubules, Proximal, Cell Line, Intracellular Space (PMID 34560070)
- Clorgyline inhibits the reaction [Carbon Tetrachloride results in increased apoptotic process], in Liver, Cell Line (PMID 35202708)
- Clorgyline inhibits the reaction [[Carbon Tetrachloride results in increased apoptotic process] which results in decreased expression of BCL2 protein], in Liver, Cell Line (PMID 35202708)
- Clorgyline inhibits the reaction [[Carbon Tetrachloride results in increased apoptotic process] which results in increased cleavage of CASP3 protein], in Liver, Cell Line (PMID 35202708)
- Clorgyline inhibits the reaction [[Carbon Tetrachloride results in increased apoptotic process] which results in increased cleavage of CASP9 protein], in Liver, Cell Line (PMID 35202708)
- Clorgyline inhibits the reaction [[Carbon Tetrachloride results in increased apoptotic process] which results in increased expression of BAX protein], in Liver, Cell Line (PMID 35202708)
- Clorgyline promotes the reaction [sarpogrelate inhibits the reaction [Carbon Tetrachloride results in increased apoptotic process]], in Liver, Cell Line (PMID 35202708)
- Clorgyline promotes the reaction [sarpogrelate inhibits the reaction [[Carbon Tetrachloride results in increased apoptotic process] which results in decreased expression of BCL2 protein]], in Liver, Cell Line (PMID 35202708)
- Clorgyline promotes the reaction [sarpogrelate inhibits the reaction [[Carbon Tetrachloride results in increased apoptotic process] which results in increased cleavage of CASP3 protein]], in Liver, Cell Line (PMID 35202708)
- Clorgyline promotes the reaction [sarpogrelate inhibits the reaction [[Carbon Tetrachloride results in increased apoptotic process] which results in increased cleavage of CASP9 protein]], in Liver, Cell Line (PMID 35202708)
- Clorgyline promotes the reaction [sarpogrelate inhibits the reaction [[Carbon Tetrachloride results in increased apoptotic process] which results in increased expression of BAX protein]], in Liver, Cell Line (PMID 35202708)
- sarpogrelate promotes the reaction [Clorgyline inhibits the reaction [Carbon Tetrachloride results in increased apoptotic process]], in Liver, Cell Line (PMID 35202708)
- sarpogrelate promotes the reaction [Clorgyline inhibits the reaction [[Carbon Tetrachloride results in increased apoptotic process] which results in decreased expression of BCL2 protein]], in Liver, Cell Line (PMID 35202708)
- sarpogrelate promotes the reaction [Clorgyline inhibits the reaction [[Carbon Tetrachloride results in increased apoptotic process] which results in increased cleavage of CASP3 protein]], in Liver, Cell Line (PMID 35202708)
- sarpogrelate promotes the reaction [Clorgyline inhibits the reaction [[Carbon Tetrachloride results in increased apoptotic process] which results in increased cleavage of CASP9 protein]], in Liver, Cell Line (PMID 35202708)
- sarpogrelate promotes the reaction [Clorgyline inhibits the reaction [[Carbon Tetrachloride results in increased apoptotic process] which results in increased expression of BAX protein]], in Liver, Cell Line (PMID 35202708)
- [sodium arsenite affects benzene metabolic process] which results in increased abundance of Clorgyline, in Hep G2 Cells (PMID 38734222)
- Clorgyline inhibits the reaction [Carbon Tetrachloride results in decreased cellular metabolic process], in Liver, Cell Line (PMID 35202708)
- Clorgyline inhibits the reaction [Cisplatin results in decreased cellular metabolic process], in Kidney Tubules, Proximal, Cell Line (PMID 34560070)
- Clorgyline inhibits the reaction [[Carbon Tetrachloride affects hydrogen peroxide metabolic process] which results in increased abundance of Hydrogen Peroxide], in Liver, Cell Line (PMID 35202708)
- Clorgyline promotes the reaction [sarpogrelate inhibits the reaction [[Carbon Tetrachloride affects hydrogen peroxide metabolic process] which results in increased abundance of Hydrogen Peroxide]], in Liver, Cell Line (PMID 35202708)
- sarpogrelate promotes the reaction [Clorgyline inhibits the reaction [[Carbon Tetrachloride affects hydrogen peroxide metabolic process] which results in increased abundance of Hydrogen Peroxide]], in Liver, Cell Line (PMID 35202708)
- Clorgyline inhibits the reaction [[Carbon Tetrachloride affects regulation of intracellular pH] which results in increased intracellular pH elevation], in Liver, Cell Line, Mitochondria (PMID 35202708)
- Clorgyline promotes the reaction [sarpogrelate inhibits the reaction [[Carbon Tetrachloride affects regulation of intracellular pH] which results in increased intracellular pH elevation]], in Liver, Cell Line, Mitochondria (PMID 35202708)
- sarpogrelate promotes the reaction [Clorgyline inhibits the reaction [[Carbon Tetrachloride affects regulation of intracellular pH] which results in increased intracellular pH elevation]], in Liver, Cell Line, Mitochondria (PMID 35202708)
- Clorgyline inhibits the reaction [[Carbon Tetrachloride affects regulation of intracellular pH] which results in increased intracellular pH reduction], in Liver, Cell Line, Cytoplasm (PMID 35202708)
- Clorgyline inhibits the reaction [[Carbon Tetrachloride affects regulation of intracellular pH] which results in increased intracellular pH reduction], in Liver, Cell Line, Cell Nucleus (PMID 35202708)
- Clorgyline promotes the reaction [sarpogrelate inhibits the reaction [[Carbon Tetrachloride affects regulation of intracellular pH] which results in increased intracellular pH reduction]], in Liver, Cell Line, Cytoplasm (PMID 35202708)
- Clorgyline promotes the reaction [sarpogrelate inhibits the reaction [[Carbon Tetrachloride affects regulation of intracellular pH] which results in increased intracellular pH reduction]], in Liver, Cell Line, Cell Nucleus (PMID 35202708)
- sarpogrelate promotes the reaction [Clorgyline inhibits the reaction [[Carbon Tetrachloride affects regulation of intracellular pH] which results in increased intracellular pH reduction]], in Liver, Cell Line, Cytoplasm (PMID 35202708)
- sarpogrelate promotes the reaction [Clorgyline inhibits the reaction [[Carbon Tetrachloride affects regulation of intracellular pH] which results in increased intracellular pH reduction]], in Liver, Cell Line, Cell Nucleus (PMID 35202708)
- Clorgyline inhibits the reaction [[Cisplatin affects lipid catabolic process] which results in increased abundance of Malondialdehyde], in Kidney Tubules, Proximal, Cell Line (PMID 34560070)
- Clorgyline inhibits the reaction [Carbon Tetrachloride results in increased mitochondrial depolarization], in Liver, Cell Line, Mitochondria (PMID 35202708)
- Clorgyline promotes the reaction [sarpogrelate inhibits the reaction [Carbon Tetrachloride results in increased mitochondrial depolarization]], in Liver, Cell Line, Mitochondria (PMID 35202708)
- sarpogrelate promotes the reaction [Clorgyline inhibits the reaction [Carbon Tetrachloride results in increased mitochondrial depolarization]], in Liver, Cell Line, Mitochondria (PMID 35202708)
- Clorgyline inhibits the reaction [Carbon Tetrachloride affects mitochondrion organization], in Liver, Cell Line, Mitochondria (PMID 35202708)
- Clorgyline promotes the reaction [sarpogrelate inhibits the reaction [Carbon Tetrachloride affects mitochondrion organization]], in Liver, Cell Line, Mitochondria (PMID 35202708)
- sarpogrelate promotes the reaction [Clorgyline inhibits the reaction [Carbon Tetrachloride affects mitochondrion organization]], in Liver, Cell Line, Mitochondria (PMID 35202708)
- Clorgyline inhibits the reaction [[Carbon Tetrachloride affects reactive oxygen species metabolic process] which results in increased abundance of Reactive Oxygen Species], in Liver, Cell Line, Intracellular Space (PMID 35202708)
- Clorgyline inhibits the reaction [[Cisplatin affects reactive oxygen species metabolic process] which results in increased abundance of Reactive Oxygen Species], in Kidney Tubules, Proximal, Cell Line, Intracellular Space (PMID 34560070)
- Clorgyline inhibits the reaction [[Cisplatin affects reactive oxygen species metabolic process] which results in increased abundance of Reactive Oxygen Species], in Kidney Tubules, Proximal, Cell Line, Mitochondria (PMID 34560070)
- Clorgyline promotes the reaction [sarpogrelate inhibits the reaction [[Carbon Tetrachloride affects reactive oxygen species metabolic process] which results in increased abundance of Reactive Oxygen Species]], in Liver, Cell Line, Intracellular Space (PMID 35202708)
- sarpogrelate promotes the reaction [Clorgyline inhibits the reaction [[Carbon Tetrachloride affects reactive oxygen species metabolic process] which results in increased abundance of Reactive Oxygen Species]], in Liver, Cell Line, Intracellular Space (PMID 35202708)
- Clorgyline promotes the reaction [[Carbon Tetrachloride affects serotonin metabolic process] which results in increased abundance of Serotonin], in Liver, Cell Line, Intracellular Space (PMID 35202708)
- Clorgyline promotes the reaction [[Cisplatin affects serotonin metabolic process] which results in increased abundance of Serotonin], in Kidney Tubules, Proximal, Cell Line (PMID 34560070)
- Clorgyline inhibits the reaction [Cisplatin results in decreased superoxide dismutase activity], in Kidney Tubules, Proximal, Cell Line (PMID 34560070)
